Reaction: spermidine:eIF5A-lysine 4-aminobutyltransferase (propane-1,3-diamine-forming)
KEGG reaction R05329

[Equation]
[eIF5A-precursor]-lysine + Spermidine <=> [eIF5A-precursor]-deoxyhypusine + 1,3-Diaminopropane

[Compounds]
* Spermidine (C00315, C7H19N3)
* 1,3-Diaminopropane (C00986, C3H10N2)
* [eIF5A-precursor]-lysine (C07281, C7H13N3O2R2)
* [eIF5A-precursor]-deoxyhypusine (C07282, C11H22N4O2R2)

[Substrate-product pairs]
* Spermidine / 1,3-Diaminopropane (RC00053)
* [eIF5A-precursor]-lysine / [eIF5A-precursor]-deoxyhypusine (RC00053)

[Enzymes]
* deoxyhypusine synthase (EC 2.5.1.46)

[Comment]
* multi-step reaction (see R07477+R07479+R07480+R07478)

[Cross-references]
* RHEA: 33302
